MNXR147030: L-tryptophan:oxygen 2-oxidoreductase (decarboxylating)

Reaction: CO2 + indole-3-acetamide + H2O = O2 + L-tryptophan
Mass and charge balanced.
Compounds:
- CO2 (MNXM13; chebi:16526), CO2, charge 0, SMILES O=C=O
- indole-3-acetamide (MNXM2239; chebi:16031), C10H10N2O, charge 0, SMILES NC(=O)CC1=CNC2=CC=CC=C12
- H2O (WATER; mnx:WATER), H2O, charge 0, SMILES [H]O[H]
- O2 (MNXM735438; chebi:15379), O2, charge 0, SMILES O=O
- L-tryptophan (MNXM741553; chebi:57912), C11H12N2O2, charge 0, SMILES [NH3+][C@@H](CC1=CNC2=C1C=CC=C2)C(=O)[O-]
EC numbers: 1.13.12.3 (tryptophan 2-monooxygenase)

The same reaction in each source database:
- KEGG R00679 (L-tryptophan:oxygen 2-oxidoreductase (decarboxylating)): L-Tryptophan + Oxygen <=> (Indol-3-yl)acetamide + CO2 + H2O
- MetaCyc TRYPTOPHAN-2-MONOOXYGENASE-RXN: dioxygen + L-tryptophan => (indol-3-yl)acetamide + H2O + CO2
- Rhea 16165: L-tryptophan + O2 = indole-3-acetamide + CO2 + H2O
- SABIO-RK 1059: L-Tryptophan + O2 = H2O + CO2 + Indole-3-acetamide
- ModelSEED rxn00479 (L-tryptophan:oxygen 2-oxidoreductase (decarboxylating); L-Tryptophan:oxygen 2-oxidoreductase(decarboxylating); R00679; tryptophan 2-monooxygenase): O2 + L-Tryptophan = H2O + CO2 + Indole-3-acetamide
- VMH L_TRPCOOi: O2 + L-tryptophan => Water + Carbon dioxide + Indole-3-acetamide
